Dinoprost
Bos taurus, Comparative Toxicogenomics Database, MeSH D015237

Dinoprost results in increased expression of mRNA:
- ACE, AKR1C3, ANGPT2, EDN1, EDNRB, NOS2, NOS3 (PMID 20484870)
- CYP19A1, HPSE (PMID 18818292)
- PTGS2 (PMID 18809207)
- SOD1 (PMID 23101731)
- TIMP2 (PMID 21247626)

Dinoprost results in decreased expression of mRNA:
- AGTR1, EDNRA, HSD3B1, IGF2, PTGES, PTGFR, PTGIS, STAR (PMID 20484870)
- MMP2 (PMID 21247626)

Dinoprost affects the expression of mRNA:
- FGF2, IGF2, VASH2, VEGFA (PMID 20484870)
- SOD1 (PMID 23101731)

Dinoprost affects the expression of protein:
- SOD1 (PMID 23101731)

Interactions in context:
- AGT protein promotes the reaction [LHB protein results in increased abundance of Dinoprost] (PMID 23464501)
- Dinoprost inhibits the reaction [[TNF protein co-treated with IFNG protein] results in increased activity of CASP3 protein] (PMID 18463360)
- Dinoprost inhibits the reaction [[TNF protein co-treated with IFNG protein] results in increased expression of CASP3 mRNA] (PMID 18463360)
- Dinoprost inhibits the reaction [[TNF protein co-treated with IFNG protein] results in increased expression of CASP8 mRNA] (PMID 18463360)
- GNRH1 protein inhibits the reaction [Dinoprost results in increased expression of CYP19A1 mRNA] (PMID 18818292)
- [EDN1 protein co-treated with Arachidonic Acid] results in increased abundance of Dinoprost (PMID 18809207)
- EDN1 protein results in increased abundance of Dinoprost (PMID 18809207)
- Dinoprost inhibits the reaction [[TNF protein co-treated with IFNG protein] results in increased expression of FAS mRNA] (PMID 18463360)
- Dinoprost inhibits the reaction [[TNF protein co-treated with IFNG protein] results in increased expression of FAS protein] (PMID 18463360)
- GNRH1 protein promotes the reaction [Dinoprost results in increased expression of HPSE mRNA] (PMID 18818292)
- GNRH1 protein results in increased abundance of Dinoprost (PMID 17332517)
- trilostane inhibits the reaction [GNRH1 protein results in increased abundance of Dinoprost] (PMID 17332517)
- Dinoprost results in decreased susceptibility to [TNF protein co-treated with IFNG protein] (PMID 18463360)
- Indomethacin inhibits the reaction [Dinoprost results in decreased susceptibility to [TNF protein co-treated with IFNG protein]] (PMID 18463360)
- N-(2-cyclohexyloxy-4-nitrophenyl)methanesulfonamide inhibits the reaction [Dinoprost results in decreased susceptibility to [TNF protein co-treated with IFNG protein]] (PMID 18463360)
- onapristone inhibits the reaction [Dinoprost results in decreased susceptibility to [TNF protein co-treated with IFNG protein]] (PMID 18463360)
- PTGS2 protein promotes the reaction [Dinoprost results in decreased susceptibility to [TNF protein co-treated with IFNG protein]] (PMID 18463360)
- 1,2-bis(2-aminophenoxy)ethane N,N,N',N'-tetraacetic acid acetoxymethyl ester inhibits the reaction [Dinoprost inhibits the reaction [LHB protein results in increased secretion of Progesterone]] (PMID 17760987)
- Dinoprost inhibits the reaction [LHB protein results in increased abundance of Progesterone] (PMID 15601909)
- Dinoprost inhibits the reaction [LHB protein results in increased secretion of Progesterone] (PMID 17760987)
- LHB protein results in increased abundance of Dinoprost (PMID 23464501)
- PRKCE protein promotes the reaction [Dinoprost inhibits the reaction [LHB protein results in increased secretion of Progesterone]] (PMID 17760987)
- Protein Kinase Inhibitors inhibits the reaction [Dinoprost inhibits the reaction [LHB protein results in increased abundance of Progesterone]] (PMID 15601909)
- 13beta-methyl 19-nor-steroid inhibits the reaction [OXT protein results in increased secretion of Dinoprost] (PMID 16797624)
- Mifepristone inhibits the reaction [OXT protein results in increased secretion of Dinoprost] (PMID 16797624)
- OXT protein results in increased secretion of Dinoprost (PMID 16797624)
- TNF protein results in increased abundance of Dinoprost (PMID 19092986)
- TNF protein results in increased secretion of Dinoprost (PMID 17192516)
